CAMs can activate neurite outgrowth through different mechanisms
The role of cell adhesion molecules in visual circuit formation: From neurite outgrowth to maps and synaptic specificity. Mégane Missaire, et al. Dev Neurobiol. 2015 May 17;75(6):569-583. PMC4855686, F2

CAMs can activate neurite outgrowth through different mechanisms. The two subsets represent a neuroblast, surrounded by other neurons, undergoing neurite outgrowth. (A) Mechanical activation of neurite outgrowth by CAMs through cytoskeleton remodeling, which is necessary for membrane protrusion. N‐cadherin (N‐cdh) is activated by trans‐homophilic interaction, and can therefore bind β‐catenin and p120 catenin. N‐cadherin is bifunctional because of its growth‐promoting action through β‐catenin and activation of microtubule assembly, and growth‐inhibiting action through p120 and inhibition of actin assembly. The mode of activation of teneurins, L1, and NCAM is still unknown, but they all foster cytoskeleton remodeling through their intracellular partners. (B) Genetic activation of neurite outgrowth by CAMs. L1, Celsr2, and Celsr3 activate the MAPK pathway, CAMKII, and calcineurin, respectively, to modulate gene expression. Celsr2 and Celsr3 are activated by trans‐homophilic interaction, but how integrin‐binding to L1 is induced is still unclear. The cytosolic cofactor TAF1 of Pcdh7 (NF‐protocadherin) might translocate into the nucleus to activate growth in response to an unknown signal. The ICDs of teneurins and NCAM are cleaved and might modulate transcriptional activity in the nucleus. The signal of cleavage is only known for NCAM and corresponds to its trans‐binding.

Text mining of the figure suggests these Homo sapiens genes: L1CAM, RAC1, CDC42, CTNNB1, PCDH7, APC, TAF1, CELSR3, CELSR2
